A biosynthetic gene cluster
Organism: Gelatoporia subvermispora (NCBI taxon 42742)
Biosynthetic class: other
Locus: KY287598.1
Annotation: completeness unknown, quality questionable.

Genes, in cluster order
- NPS2 (AQX36215.1): siderophore synthetase. predicted role: biosynthetic; domain order AMP-binding - PP-binding - Condensation_DCL - PP-binding - Condensation_DCL - PP-binding - Condensation_DCL

References: PMID 28842536

This cluster makes basidioferrin (MIBiG BGC0001527).

Compounds
- basidioferrin: C21H38N6O10, 534.2649 Da; SMILES CC(=O)N(O)CCCC(N)C(=O)NC(CCCN(O)C(C)=O)C(=O)NC(CCCN(O)C(C)=O)C(=O)O